cyhalothrin
Bos taurus, Comparative Toxicogenomics Database, MeSH C037304

Cyhalothrin results in decreased activity of protein:
- CA2 (PMID 22561108)
